Shank3 (MGI:MGI:1930016)
Organism: Mus musculus
Type: Gene Ontology causal activity model

Annotated activities:
- Shank3 acts causally upstream of or within MAPK cascade [genetic interaction: PMID 15569713]
- Shank3 acts causally upstream of or within learning or memory [mutant phenotype: PMID 21558424]
- Shank3 acts causally upstream of or within regulation of synaptic plasticity (occurs in Schaffer axon collateral; occurs in hippocampus CA1) [mutant phenotype: PMID 21558424]
- Shank3 acts causally upstream of or within locomotory behavior [mutant phenotype: PMID 21558424]
- Shank3 acts causally upstream of or within embryonic epithelial tube formation [genetic interaction: PMID 15569713]
- Shank3 acts causally upstream of or within dendritic spine morphogenesis [mutant phenotype: PMID 21558424]
- Shank3 acts causally upstream of or within negative regulation of actin filament bundle assembly [direct assay: PMID 19208628]
- Shank3 acts causally upstream of or within vocalization behavior [mutant phenotype: PMID 21558424]
- Shank3 acts causally upstream of or within social behavior [mutant phenotype: PMID 21558424]
- Shank3 acts causally upstream of or within regulation of AMPA glutamate receptor clustering [mutant phenotype: PMID 21558424]
- Shank3 has protein binding; input Grb2 [physical interaction: PMID 15569713]
- Shank3 has protein binding; input Ret [physical interaction: PMID 15569713]